Organism: Homo sapiens
Source: CollecTRI2
Regulator class: transcription cofactor
Content: signed links from curated resources and from text mining of abstracts (ExTRI2); counts in brackets are statements of an increase or a decrease

Activated targets (14):
- ACTL6B (actin like 6B): ExTRI2; PMID 24035011
- AKT1 (AKT serine/threonine kinase 1): ExTRI2; PMID 33456542
- CCND1 (cyclin D1): ExTRI2; PMID 33469301
- CDK2 (cyclin dependent kinase 2): ExTRI2 (2 up, 0 down); PMID 33541412, 33469301
- DNAH8 (dynein axonemal heavy chain 8): ExTRI2; PMID 9845365
- FKBP5 (FKBP prolyl isomerase 5): ExTRI2; PMID 30278885
- KLK2 (kallikrein related peptidase 2): ExTRI2; PMID 30278885
- KLK3 (kallikrein related peptidase 3): ExTRI2; PMID 30278885
- NOTCH1 (notch receptor 1): ExTRI2; PMID 30448346
- PGK1 (phosphoglycerate kinase 1): ExTRI2 (2 up, 1 down); PMID 38221767, 31649264
- SOX2 (SRY-box transcription factor 2): ExTRI2; PMID 26698646, 25802002, 30448346, 33602870
- TMPRSS2 (transmembrane serine protease 2): ExTRI2; PMID 30278885
- VIM (vimentin): ExTRI2; PMID 29039584
- YAP1 (Yes1 associated transcriptional regulator): ExTRI2 (2 up, 0 down); PMID 29725063, 28041841, 33896314

Repressed targets (12):
- TP53 (tumor protein p53): ExTRI2; PMID 29070872
- KLF4 (KLF transcription factor 4): ExTRI2; PMID 23395444
- NANOG (Nanog homeobox): ExTRI2; PMID 29070872
- POU5F1 (POU class 5 homeobox 1): ExTRI2; PMID 25802002, 29070872
- CDKN1B (cyclin dependent kinase inhibitor 1B): ExTRI2; PMID 33469301
- DUSP5 (dual specificity phosphatase 5): ExTRI2; PMID 36526622
- SALL4 (spalt like transcription factor 4): ExTRI2; PMID 25802002
- CDKN3 (cyclin dependent kinase inhibitor 3): ExTRI2; PMID 34689163
- CDH1 (cadherin 1): ExTRI2; PMID 29039584
- HMOX1 (heme oxygenase 1): ExTRI2; PMID 21362551
- CDKN1A (cyclin dependent kinase inhibitor 1A): ExTRI2 (2 up, 14 down); PMID 34689163, 17878219, 32616890, 29070872, 33469301
- FGF4 (fibroblast growth factor 4): ExTRI2; PMID 25802002

Targets with no sign in the literature, given a positive sign by the database's default rules (9):
- CASP3 (caspase 3): ExTRI2; PMID 29070872
- PPP3CA (protein phosphatase 3 catalytic subunit alpha): ExTRI2; PMID 33896314
- CDC45 (cell division cycle 45): ExTRI2; PMID 35182941
- VPS72 (vacuolar protein sorting 72 homolog): ExTRI2; PMID 36631007
- PIK3CA (phosphatidylinositol-4,5-bisphosphate 3-kinase catalytic subunit alpha): ExTRI2; PMID 35182941
- MYC (MYC proto-oncogene, bHLH transcription factor): ExTRI2; PMID 33541412
- ASCL1 (achaete-scute family bHLH transcription factor 1): ExTRI2; PMID 33602870
- MCM5 (minichromosome maintenance complex component 5): ExTRI2; PMID 35182941
- WWC1 (WW and C2 domain containing 1): ExTRI2; PMID 28041841, 33896314

Regulator: ACTL6A (actin like 6A)
